Pathway: L-isoleucine biosynthesis
Organism: Yersinia pseudotuberculosis serotype O:1b (strain IP 31758)

Class: Amino-acid biosynthesis

Sub-pathway: L-isoleucine from 2-oxobutanoate
Step 2 of 4: Ketol-acid reductoisomerase (NADP(+)), gene ilvC (YpsIP31758_0163), UniProt A7FD32, EC 1.1.1.86
  (2R)-2,3-dihydroxy-3-methylbutanoate + NADP(+) = (2S)-2-acetolactate + NADPH + H(+) [RHEA:22068]
  (2R,3R)-2,3-dihydroxy-3-methylpentanoate + NADP(+) = (S)-2-ethyl-2-hydroxy-3-oxobutanoate + NADPH + H(+) [RHEA:13493]
  Cofactors: Mg(2+)
  Function: Involved in the biosynthesis of branched-chain amino acids (BCAA). Catalyzes an alkyl-migration followed by a ketol-acid reduction of (S)-2-acetolactate (S2AL) to yield (R)-2,3-dihydroxy-isovalerate. In the isomerase reaction, S2AL is rearranged via a Mg-dependent methyl migration to produce 3-hydroxy-3-methyl-2-ketobutyrate (HMKB). In the reductase reaction, this 2-ketoacid undergoes a metal-dependent reduction by NADPH to yield (R)-2,3-dihydroxy-isovalerate.
  Evidence for the pathway: by sequence model
Step 3 of 4: Dihydroxy-acid dehydratase, gene ilvD (YpsIP31758_0157), UniProt A7FD26, EC 4.2.1.9
  (2R)-2,3-dihydroxy-3-methylbutanoate => 3-methyl-2-oxobutanoate + H2O [RHEA:24809]
  (2R,3R)-2,3-dihydroxy-3-methylpentanoate => (S)-3-methyl-2-oxopentanoate + H2O [RHEA:27694]
  Cofactors: [2Fe-2S] cluster, Mg(2+)
  Function: Functions in the biosynthesis of branched-chain amino acids. Catalyzes the dehydration of (2R,3R)-2,3-dihydroxy-3-methylpentanoate (2,3-dihydroxy-3-methylvalerate) into 2-oxo-3-methylpentanoate (2-oxo-3-methylvalerate) and of (2R)-2,3-dihydroxy-3-methylbutanoate (2,3-dihydroxyisovalerate) into 2-oxo-3-methylbutanoate (2-oxoisovalerate), the penultimate precursor to L-isoleucine and L-valine, respectively.
  Evidence for the pathway: by sequence model
